Organism: Synechocystis sp. (strain ATCC 27184 / PCC 6803 / Kazusa)

Sub-pathway: N(1)-(5-phospho-D-ribosyl)glycinamide from 5-phospho-alpha-D-ribose 1-diphosphate
Step 1 of 2: Amidophosphoribosyltransferase, gene purF (sll0757), UniProt Q55621, EC 2.4.2.14
  5-phospho-beta-D-ribosylamine + L-glutamate + diphosphate = 5-phospho-alpha-D-ribose 1-diphosphate + L-glutamine + H2O [RHEA:14905]
  Cofactors: Mg(2+), [4Fe-4S] cluster
  Function: Catalyzes the formation of phosphoribosylamine from phosphoribosylpyrophosphate (PRPP) and glutamine.
  Evidence for the pathway: by sequence model
Step 2 of 2: Phosphoribosylamine--glycine ligase, gene purD (slr1159), UniProt P74232, EC 6.3.4.13
  5-phospho-beta-D-ribosylamine + glycine + ATP = N(1)-(5-phospho-beta-D-ribosyl)glycinamide + ADP + phosphate + H(+) [RHEA:17453]
  Cofactors: Mg(2+), Mn(2+)
  Evidence for the pathway: by sequence model

Sub-pathway: N(2)-formyl-N(1)-(5-phospho-D-ribosyl)glycinamide from N(1)-(5-phospho-D-ribosyl)glycinamide (formate route)
Step 1 of 1: Formate-dependent phosphoribosylglycinamide formyltransferase, gene purT (slr0861), UniProt Q55336, EC 6.3.1.21
  N(1)-(5-phospho-beta-D-ribosyl)glycinamide + formate + ATP => N(2)-formyl-N(1)-(5-phospho-beta-D-ribosyl)glycinamide + ADP + phosphate + H(+) [RHEA:24829]
  Function: Involved in the de novo purine biosynthesis. Catalyzes the transfer of formate to 5-phospho-ribosyl-glycinamide (GAR), producing 5-phospho-ribosyl-N-formylglycinamide (FGAR). Formate is provided by PurU via hydrolysis of 10-formyl-tetrahydrofolate.
  Evidence for the pathway: by sequence model

Sub-pathway: 5-amino-1-(5-phospho-D-ribosyl)imidazole from N(2)-formyl-N(1)-(5-phospho-D-ribosyl)glycinamide
Step 1 of 2: Phosphoribosylformylglycinamidine synthase subunit PurL, gene purL (sll1056), UniProt P72644, EC 6.3.5.3
  N(2)-formyl-N(1)-(5-phospho-beta-D-ribosyl)glycinamide + L-glutamine + ATP + H2O = 2-formamido-N(1)-(5-O-phospho-beta-D-ribosyl)acetamidine + L-glutamate + ADP + phosphate + H(+) [RHEA:17129]
  Location: Cytoplasm
  Evidence for the pathway: by sequence model
Step 1 of 2: Phosphoribosylformylglycinamidine synthase subunit PurQ, gene purQ (slr0520), UniProt Q55843, EC 6.3.5.3, 3.5.1.2
  N(2)-formyl-N(1)-(5-phospho-beta-D-ribosyl)glycinamide + L-glutamine + ATP + H2O = 2-formamido-N(1)-(5-O-phospho-beta-D-ribosyl)acetamidine + L-glutamate + ADP + phosphate + H(+) [RHEA:17129]
  L-glutamine + H2O = L-glutamate + NH4(+) [RHEA:15889]
  Location: Cytoplasm
  Function: Part of the phosphoribosylformylglycinamidine synthase complex involved in the purines biosynthetic pathway. Catalyzes the ATP-dependent conversion of formylglycinamide ribonucleotide (FGAR) and glutamine to yield formylglycinamidine ribonucleotide (FGAM) and glutamate. The FGAM synthase complex is composed of three subunits. PurQ produces an ammonia molecule by converting glutamine to glutamate. PurL transfers the ammonia molecule to FGAR to form FGAM in an ATP-dependent manner. PurS interacts with PurQ and PurL and is thought to assist in the transfer of the ammonia molecule from PurQ to PurL.
  Evidence for the pathway: by sequence model
Step 1 of 2: Phosphoribosylformylglycinamidine synthase subunit PurS, gene purS (slr0519), UniProt Q55842, EC 6.3.5.3
  N(2)-formyl-N(1)-(5-phospho-beta-D-ribosyl)glycinamide + L-glutamine + ATP + H2O = 2-formamido-N(1)-(5-O-phospho-beta-D-ribosyl)acetamidine + L-glutamate + ADP + phosphate + H(+) [RHEA:17129]
  Location: Cytoplasm
  Function: Part of the phosphoribosylformylglycinamidine synthase complex involved in the purines biosynthetic pathway. Catalyzes the ATP-dependent conversion of formylglycinamide ribonucleotide (FGAR) and glutamine to yield formylglycinamidine ribonucleotide (FGAM) and glutamate. The FGAM synthase complex is composed of three subunits. PurQ produces an ammonia molecule by converting glutamine to glutamate. PurL transfers the ammonia molecule to FGAR to form FGAM in an ATP-dependent manner. PurS interacts with PurQ and PurL and is thought to assist in the transfer of the ammonia molecule from PurQ to PurL.
  Evidence for the pathway: by sequence model
Step 2 of 2: Phosphoribosylformylglycinamidine cyclo-ligase, gene purM (slr0838), UniProt Q55422, EC 6.3.3.1
  2-formamido-N(1)-(5-O-phospho-beta-D-ribosyl)acetamidine + ATP = 5-amino-1-(5-phospho-beta-D-ribosyl)imidazole + ADP + phosphate + H(+) [RHEA:23032]
  Location: Cytoplasm
  Evidence for the pathway: by sequence model

Sub-pathway: 5-amino-1-(5-phospho-D-ribosyl)imidazole-4-carboxylate from 5-amino-1-(5-phospho-D-ribosyl)imidazole (N5-CAIR route)
Step 1 of 2: N5-carboxyaminoimidazole ribonucleotide synthase, gene purK (sll0578), UniProt P74724, EC 6.3.4.18
  5-amino-1-(5-phospho-beta-D-ribosyl)imidazole + hydrogencarbonate + ATP = 5-carboxyamino-1-(5-phospho-D-ribosyl)imidazole + ADP + phosphate + 2 H(+) [RHEA:19317]
  Function: Catalyzes the ATP-dependent conversion of 5-aminoimidazole ribonucleotide (AIR) and HCO(3)(-) to N5-carboxyaminoimidazole ribonucleotide (N5-CAIR).
  Evidence for the pathway: by sequence model
Step 2 of 2: N5-carboxyaminoimidazole ribonucleotide mutase, gene purE (sll0901), UniProt Q55498, EC 5.4.99.18
  5-carboxyamino-1-(5-phospho-D-ribosyl)imidazole + H(+) = 5-amino-1-(5-phospho-D-ribosyl)imidazole-4-carboxylate [RHEA:13193]
  Evidence for the pathway: by sequence model

Sub-pathway: 5-amino-1-(5-phospho-D-ribosyl)imidazole-4-carboxamide from 5-amino-1-(5-phospho-D-ribosyl)imidazole-4-carboxylate
Step 1 of 2: Phosphoribosylaminoimidazole-succinocarboxamide synthase, gene purC (slr1226), UniProt P73471, EC 6.3.2.6
  5-amino-1-(5-phospho-D-ribosyl)imidazole-4-carboxylate + L-aspartate + ATP = (2S)-2-[5-amino-1-(5-phospho-beta-D-ribosyl)imidazole-4-carboxamido]succinate + ADP + phosphate + 2 H(+) [RHEA:22628]
Step 2 of 2: Adenylosuccinate lyase, gene purB (sll0421), UniProt P74384, EC 4.3.2.2
  N(6)-(1,2-dicarboxyethyl)-AMP => fumarate + AMP [RHEA:16853]
  (2S)-2-[5-amino-1-(5-phospho-beta-D-ribosyl)imidazole-4-carboxamido]succinate => 5-amino-1-(5-phospho-beta-D-ribosyl)imidazole-4-carboxamide + fumarate [RHEA:23920]
  Function: Catalyzes two reactions in de novo purine nucleotide biosynthesis. Catalyzes the breakdown of 5-aminoimidazole- (N-succinylocarboxamide) ribotide (SAICAR or 2-[5-amino-1-(5-phospho-beta-D-ribosyl)imidazole-4-carboxamido]succinate) to 5-aminoimidazole-4-carboxamide ribotide (AICAR or 5-amino-1-(5-phospho-beta-D-ribosyl)imidazole-4-carboxamide) and fumarate, and of adenylosuccinate (ADS or N(6)-(1,2-dicarboxyethyl)-AMP) to adenosine monophosphate (AMP) and fumarate.

Sub-pathway: 5-formamido-1-(5-phospho-D-ribosyl)imidazole-4-carboxamide from 5-amino-1-(5-phospho-D-ribosyl)imidazole-4-carboxamide (10-formyl THF route)
Step 1 of 1: Bifunctional purine biosynthesis protein PurH, gene purH (slr0597), UniProt P74741, EC 2.1.2.3, 3.5.4.10
  (6R)-10-formyltetrahydrofolate + 5-amino-1-(5-phospho-beta-D-ribosyl)imidazole-4-carboxamide = 5-formamido-1-(5-phospho-D-ribosyl)imidazole-4-carboxamide + (6S)-5,6,7,8-tetrahydrofolate [RHEA:22192]
  IMP + H2O = 5-formamido-1-(5-phospho-D-ribosyl)imidazole-4-carboxamide [RHEA:18445]
  Evidence for the pathway: by sequence model

Sub-pathway: IMP from 5-formamido-1-(5-phospho-D-ribosyl)imidazole-4-carboxamide
Step 1 of 1: Bifunctional purine biosynthesis protein PurH, gene purH (slr0597), UniProt P74741, EC 2.1.2.3, 3.5.4.10
  (6R)-10-formyltetrahydrofolate + 5-amino-1-(5-phospho-beta-D-ribosyl)imidazole-4-carboxamide = 5-formamido-1-(5-phospho-D-ribosyl)imidazole-4-carboxamide + (6S)-5,6,7,8-tetrahydrofolate [RHEA:22192]
  IMP + H2O = 5-formamido-1-(5-phospho-D-ribosyl)imidazole-4-carboxamide [RHEA:18445]
  Evidence for the pathway: by sequence model

Sub-pathway: formate from 10-formyl-5,6,7,8-tetrahydrofolate
Step 1 of 1: Formyltetrahydrofolate deformylase, gene purU (sll0070), UniProt Q55135, EC 3.5.1.10
  (6R)-10-formyltetrahydrofolate + H2O = (6S)-5,6,7,8-tetrahydrofolate + formate + H(+) [RHEA:19833]
  Function: Catalyzes the hydrolysis of 10-formyltetrahydrofolate (formyl-FH4) to formate and tetrahydrofolate (FH4).
  Evidence for the pathway: by sequence model

Pathway: IMP biosynthesis via de novo pathway (purine metabolism) in Synechocystis sp. (strain ATCC 27184 / PCC 6803 / Kazusa).
